L-methionine biosynthesis via de novo pathway in Burkholderia thailandensis (strain ATCC 700388 / DSM 13276 / CCUG 48851 / CIP 106301 / E264)

Class: Amino-acid biosynthesis

Sub-pathway: L-methionine from L-homocysteine (MetE route)
Step 1 of 1: 5-methyltetrahydropteroyltriglutamate--homocysteine methyltransferase, gene metE (BTH_I1606), UniProt Q2SY55, EC 2.1.1.14
  5-methyltetrahydropteroyltri-L-glutamate + L-homocysteine = tetrahydropteroyltri-L-glutamate + L-methionine [RHEA:21196]
  Cofactors: Zn(2+)
  Evidence for the pathway: by sequence model

Sub-pathway: O-succinyl-L-homoserine from L-homoserine
Step 1 of 1: Homoserine O-succinyltransferase, gene metXS (BTH_I0157), UniProt Q2T284, EC 2.3.1.46
  L-homoserine + succinyl-CoA = O-succinyl-L-homoserine + CoA [RHEA:22008] PMID:28581482
  Location: Cytoplasm
  Evidence for the pathway: by sequence model
